Pathway figure: Epidermal growth factor receptor regulates cofilin activity and promotes transmissible gastroenteritis virus entry into intestinal epithelial cells
Paper: The epidermal growth factor receptor regulates cofilin activity and promotes transmissible gastroenteritis virus entry into intestinal epithelial cells. Weiwei Hu, et al. Oncotarget. 2016 Mar 15;7(11):12206-12221. PMC4914279, Figure 8
Candidate Homo sapiens genes, from OCR of the figure and alias matching: EGFR, CDC42, RAC1, RHOA, ROCK2, ROCK1

Caption: Early after infection, TGEV stimulates the phosphorylation of cofilin and the polymerization of F-actin through the EGFR-PI3K-Rac1/Cdc42-PAK-LIMK signaling pathway. EGFR is another receptor for TGEV invasion, and is involved in the regulation of actin dynamics and TGEV invasion. Lipid rafts are clustered and act as signaling platforms for EGFR-mediated signaling.
